Organism: Escherichia coli K-12 MG1655
EC: 2.5.1.9
General function: Involved in riboflavin synthase activity
Specific function: Riboflavin synthase is a bifunctional enzyme complex catalyzing the formation of riboflavin from 5-amino-6-(1'-D)- ribityl-amino-2,4(1H,3H)-pyrimidinedione and L-3,4-dihydrohy-2- butanone-4-phosphate via 6,7-dimethyl-8-lumazine. The alpha subunit catalyzes the dismutation of 6,7-dimethyl-8-lumazine to riboflavin and 5-amino-6-(1'-D)-ribityl-amino-2,4(1H,3H)- pyrimidinedione

Reactions
6,7-Dimethyl-8-(1-D-ribityl)lumazine + Hydrogen ion => Riboflavin + 5-Amino-6-ribitylamino uracil

Metabolites
1-Deoxy-L-glycero-tetrulose 4-phosphate; 3,4-Dihydroxy-2-butanone-4-P; 5-amino-6-(D-ribitylamino)uracil; 5-Amino-6-ribitylamino uracil; 6,7-Dimethyl-8-(1-D-ribityl)lumazine; Adenine; Adenosine; beta-D-ribofuranose; Hydrogen ion; Phosphate; Riboflavin; Water

Gene Ontology
Function: catalytic activity; riboflavin synthase activity; transferase activity; transferase activity, transferring alkyl or aryl (other than methyl) groups
Process: metabolic process; nitrogen compound metabolic process; riboflavin biosynthetic process; riboflavin metabolic process

References
PMID 9097039, PMID 9278503, PMID 9022701, PMID 16738553, PMID 9023191, PMID 11377200, PMID 11399071

Protein: Riboflavin synthase alpha chain (ribE, b1662, UniProt P0AFU8)